# TAPBP (TAP binding protein)

Organism: Homo sapiens
Source: CollecTRI2
Regulator class: other regulator or complex
Content: signed links from curated resources and from text mining of abstracts (ExTRI2); counts in brackets are statements of an increase or a decrease

Targets with no sign in the literature, given a positive sign by the database's default rules (2):
- TAP1 (transporter 1, ATP binding cassette subfamily B member): GOA
- TAP2 (transporter 2, ATP binding cassette subfamily B member): GOA
